Regulon: HrcA regulon
Organism: Janibacter sp. HTCC2649
Source: RegPrecise 3
Regulator type: Transcription factor
Regulation mode: repressor
Size: 6 genes in 3 operons
Method: comparative genomics reconstruction; positions are relative to the first gene's start codon
Biological process: Heat shock response
Effector: Heat shock
Regulator family: HrcA
Regulator locus tag: JNB_05025
Regulog: HrcA - Micrococcineae

Regulated operons:
- groL2. Sites: TTTGCACTCTCCACCCGAGAGTGCCAA at -189 (score 6.5); TTGGCACTCTCCTTAAAGGAGTGCCAA at -155 (score 6.4). Genes: groL2 (JNB_16609): Heat shock protein 60 family chaperone GroEL.
- groS-groL. Sites: TTGGCACTCGAGTTGACCGAGTGCTAA at -185 (score 6.6); TTGGCACTCGCCCTGTGTGAGTGCCAG at -137 (score 6.8). Genes: groS (JNB_17483): Heat shock protein 60 family co-chaperone GroES; groL (JNB_17488): Heat shock protein 60 family chaperone GroEL.
- hrcA-dnaJ-rsmE. Site: TTGGCACTCACCAAGCATGAGTGCCAG at -48 (score 6.2). Genes: hrcA (JNB_05025): Heat shock response transcriptional regulator HrcA, HrcA family; dnaJ (JNB_05020): Chaperone protein DnaJ; rsmE (JNB_05015): 16S ribosomal RNA methyltransferase.
